Organism: Rattus norvegicus
Assembly: Homotetramer

Components:
1. Mat1a (S-adenosylmethionine synthase isoform type-1, UniProt P13444), 4 copies

EC: 2.5.1.6
Rhea reactions: RHEA:21080
PDB structures: 1o9t, 1o90, 1qm4, 1o92, 1o93
Evidence: physical interaction evidence used in manual assertion (ECO:0000353); intact:EBI-961286
References: PMID 12163144, PMID 12888348

Complex: Methionine adenosyltransferase complex variant 1
Complex Portal accession: CPX-58
Also called: MAT I complex; AdoMet synthetase 1 complex; Methionine adenosyltransferase I/III; MAT-I/III; Mat1a complex

Liver specific enzyme complex which catalyses the formation of S-adenosylmethionine from L-methionine and ATP. Requires divalent cations for catalysis, and monovalent cations for activation. Plays an essential role in the preservation of the quiescent and differentiated status of the hepatocyte. MAT I is present in lower amounts than MAT III and is probably predominantly responsible for S-adenosylmethionine biosynthesis under normal conditions. At high methionine concentrations, MAT III, the predominant liver form, switches to a higher specific activity conformation (hysteretic behaviour) and rapidly eliminates methionine excess.

Properties: Tetramers consist of two tightly bound dimers rotated 90degrees one to the other. The subunits are organised in three domains related by ternary pseudo symmetry, with the face involved in monomer/monomer interaction being essentially hydrophobic. The active site is located in a broad cavity defined by the dimer interface, residues of both subunits contributing to it, creating four active sites per tetramer, one on each side of the dimers.

Gene Ontology: methionine adenosyltransferase activity (GO:0004478); ATP binding (GO:0005524); S-adenosylmethionine biosynthetic process (GO:0006556); methionine adenosyltransferase complex (GO:0048269)